Organism: Homo sapiens
Source: CollecTRI2
Regulator class: candidate transcription cofactor
Content: signed links from curated resources and from text mining of abstracts (ExTRI2); counts in brackets are statements of an increase or a decrease

Activated targets (83):
- OSGIN1 (oxidative stress induced growth inhibitor 1): ExTRI2; PMID 37778248
- IL18 (interleukin 18): ExTRI2; PMID 29285070
- ATM (ATM serine/threonine kinase): ExTRI2; PMID 34958370
- BECN1 (beclin 1): ExTRI2; PMID 37014684
- IFIT1 (interferon induced protein with tetratricopeptide repeats 1): ExTRI2; PMID 33414399
- CDH2 (cadherin 2): ExTRI2; PMID 35676831
- PRKCI (protein kinase C iota): ExTRI2; PMID 29551772
- NEDD9 (neural precursor cell expressed, developmentally down-regulated 9): ExTRI2 (2 up, 0 down); PMID 32424979
- SNAI1 (snail family transcriptional repressor 1): ExTRI2; PMID 35676831
- SNAI2 (snail family transcriptional repressor 2): ExTRI2; PMID 31391462
- IRF3 (interferon regulatory factor 3): ExTRI2; PMID 33414399
- TBK1 (TANK binding kinase 1): ExTRI2; PMID 33414399
- VIM (vimentin): ExTRI2 (2 up, 1 down); PMID 35676831, 28968743, 28214847
- CCL2 (C-C motif chemokine ligand 2): ExTRI2 (3 up, 2 down); PMID 25501661, 29989092, 30215534, 30685605
- SESN2 (sestrin 2): ExTRI2; PMID 25040165
- LIMA1 (LIM domain and actin binding 1): ExTRI2 (2 up, 0 down); PMID 38185251
- ATG10 (autophagy related 10): ExTRI2; PMID 28222108
- GFI1 (growth factor independent 1 transcriptional repressor): ExTRI2; PMID 30008697
- NQO1 (NAD(P)H quinone dehydrogenase 1): ExTRI2 (7 up, 0 down); PMID 28512249, 25714028, 22222206, 30913396, 17360324, 37624620, 31223046
- MMP9 (matrix metallopeptidase 9): ExTRI2 (2 up, 1 down); PMID 26898796, 18973186
- CASP8 (caspase 8): ExTRI2 (7 up, 1 down); PMID 30941888, 23991959, 31926620, 17224200, 24121507, 34697296
- SP7 (Sp7 transcription factor): ExTRI2; PMID 35227727
- GPX4 (glutathione peroxidase 4): ExTRI2 (3 up, 0 down); PMID 38178661
- AJUBA (ajuba LIM protein): ExTRI2; PMID 34735553
- STAT3 (signal transducer and activator of transcription 3): ExTRI2; PMID 34101546
- MEIS1 (Meis homeobox 1): ExTRI2 (2 up, 0 down); PMID 32343715
- CXCL3 (C-X-C motif chemokine ligand 3): ExTRI2; PMID 34989311
- UCP1 (uncoupling protein 1): ExTRI2; PMID 23257354, 32385399
- DDIT3 (DNA damage inducible transcript 3): ExTRI2; PMID 34678407
- HIF1A (hypoxia inducible factor 1 subunit alpha): ExTRI2 (2 up, 0 down); PMID 26743088
- EGFR (epidermal growth factor receptor): ExTRI2 (2 up, 0 down); PMID 10777553
- TRIM32 (tripartite motif containing 32): ExTRI2; PMID 31685529
- PRKCZ (protein kinase C zeta): ExTRI2; PMID 19282458
- TP53 (tumor protein p53): ExTRI2 (2 up, 0 down); PMID 9840926, 35624155, 31088931
- ABCC1 (ATP binding cassette subfamily C member 1 (ABCC1 blood group)): ExTRI2; PMID 25031015
- CASP1 (caspase 1): ExTRI2; PMID 30692509
- PKM (pyruvate kinase M1/2): ExTRI2; PMID 31500508
- CHAT (choline O-acetyltransferase): ExTRI2; PMID 10960608
- ISG15 (ISG15 ubiquitin like modifier): ExTRI2; PMID 33414399
- IL6 (interleukin 6): ExTRI2 (5 up, 2 down); PMID 19282458, 33824303, 32429946, 30215534, 19201866, 20837465, 30685605
- AGO2 (argonaute RISC catalytic component 2): ExTRI2 (2 up, 2 down); PMID 32800344, 30081720
- CAPN1 (calpain 1): ExTRI2; PMID 36090032
- IFIT2 (interferon induced protein with tetratricopeptide repeats 2): ExTRI2; PMID 33414399
- CXCL10 (C-X-C motif chemokine ligand 10): ExTRI2; PMID 25501661
- TRIM5 (tripartite motif containing 5): ExTRI2 (2 up, 0 down); PMID 20357094
- MYC (MYC proto-oncogene, bHLH transcription factor): ExTRI2 (5 up, 0 down); PMID 27345399, 29739813
- CLCA1 (chloride channel accessory 1): ExTRI2; PMID 18586953
- BIRC2 (baculoviral IAP repeat containing 2): ExTRI2; PMID 32354885
- ROR1 (ROR family WNT receptor 1): ExTRI2; PMID 31992855
- TRIB3 (tribbles pseudokinase 3): ExTRI2; PMID 34678407
- CXCL8 (C-X-C motif chemokine ligand 8): ExTRI2 (4 up, 2 down); PMID 31182922, 30685605, 37842885, 18296712
- TLR3 (toll like receptor 3): ExTRI2; PMID 32813580
- ATF6 (activating transcription factor 6): ExTRI2; PMID 33670717
- NFE2L2 (NFE2 like bZIP transcription factor 2): ExTRI2 (47 up, 2 down); PMID 31913745, 31223046, 33670717, 31992855, 33397898, 35216629, 22222206, 38178661 and 33 more
- IL1A (interleukin 1 alpha): ExTRI2; PMID 32429946
- KATNA1 (katanin catalytic subunit A1): ExTRI2; PMID 30789974
- HMOX1 (heme oxygenase 1): ExTRI2 (8 up, 1 down); PMID 36008391, 32770451, 31223046, 38178661, 37944249, 24940030, 27678042, 37904612 and 3 more
- MAPK14 (mitogen-activated protein kinase 14): ExTRI2; PMID 18296712
- MRPL12 (mitochondrial ribosomal protein L12): ExTRI2; PMID 32805647
- HSF1 (heat shock transcription factor 1): ExTRI2; PMID 31785334
- SOD2 (superoxide dismutase 2): ExTRI2; PMID 37624620
- SOD1 (superoxide dismutase 1): ExTRI2; PMID 37624620
- SNCA (synuclein alpha): ExTRI2 (2 up, 2 down); PMID 25412696, 23300799, 37199240
- RPL12 (ribosomal protein L12): ExTRI2; PMID 32805647
- SLC1A5 (solute carrier family 1 member 5): ExTRI2; PMID 28512249
- NNMT (nicotinamide N-methyltransferase): ExTRI2; PMID 38212381
- XIAP (X-linked inhibitor of apoptosis): ExTRI2; PMID 32354885
- IRF7 (interferon regulatory factor 7): ExTRI2; PMID 33414399
- HDAC6 (histone deacetylase 6): ExTRI2 (2 up, 0 down); PMID 29383752
- TNF (tumor necrosis factor): ExTRI2 (3 up, 1 down); PMID 25501661, 27467530, 19201866
- TRAF6 (TNF receptor associated factor 6): ExTRI2; PMID 18174161, 19201866
- GSTM1 (glutathione S-transferase mu 1): ExTRI2; PMID 37624620
- RIPK1 (receptor interacting serine/threonine kinase 1): ExTRI2; PMID 37842885
- SOD3 (superoxide dismutase 3): ExTRI2; PMID 37624620
- DICER1 (dicer 1, ribonuclease III): ExTRI2; PMID 30081720
- ORC1 (origin recognition complex subunit 1): ExTRI2; PMID 34382907
- PPARGC1A (PPARG coactivator 1 alpha): ExTRI2; PMID 23257354, 32385399
- SKP2 (S-phase kinase associated protein 2): ExTRI2 (3 up, 0 down); PMID 29410485, 29551772
- NFATC1 (nuclear factor of activated T cells 1): ExTRI2; PMID 29555685
- IFIT3 (interferon induced protein with tetratricopeptide repeats 3): ExTRI2; PMID 33414399
- VCAM1 (vascular cell adhesion molecule 1): ExTRI2; PMID 19282458
- MYLK (myosin light chain kinase): ExTRI2; PMID 11113114, 12408982
- HSPA4 (heat shock protein family A (Hsp70) member 4): ExTRI2; PMID 37060999

Repressed targets (79):
- PRKAA1 (protein kinase AMP-activated catalytic subunit alpha 1): ExTRI2; PMID 37981035
- NBR1 (NBR1 autophagy cargo receptor): ExTRI2 (1 up, 1 down); PMID 24769734, 25412696
- BCL2L11 (BCL2 like 11): ExTRI2; PMID 27308418
- KEAP1 (kelch like ECH associated protein 1): ExTRI2 (4 up, 10 down); PMID 29656059, 37174639, 31182922, 31785531, 20452972, 20378532, 31223046, 30126895 and 6 more
- BAX (BCL2 associated X, apoptosis regulator): ExTRI2 (1 up, 1 down); PMID 37842885, 27368125
- TGFB1 (transforming growth factor beta 1): ExTRI2 (1 up, 1 down); PMID 36439272, 28915571
- NFKBIA (NFKB inhibitor alpha): ExTRI2 (1 up, 1 down); PMID 35220902, 23266528
- FLNA (filamin A): ExTRI2; PMID 35318456
- CXCL2 (C-X-C motif chemokine ligand 2): ExTRI2; PMID 31182922
- TPI1 (triosephosphate isomerase 1): ExTRI2; PMID 35509067
- MIRLET7A1 (microRNA let-7a-1): ExTRI2; PMID 27345399
- GPT (glutamic--pyruvic transaminase): ExTRI2 (0 up, 2 down); PMID 35723871
- MAP1LC3A (microtubule associated protein 1 light chain 3 alpha): ExTRI2 (1 up, 1 down); PMID 36925093, 29434766
- CDKN1A (cyclin dependent kinase inhibitor 1A): ExTRI2 (0 up, 2 down); PMID 29410485
- ESR1 (estrogen receptor 1): ExTRI2 (1 up, 1 down); PMID 32592217
- ATG7 (autophagy related 7): ExTRI2; PMID 36090032
- IFNB1 (interferon beta 1): ExTRI2; PMID 19201866
- BRCA1 (BRCA1 DNA repair associated): ExTRI2; PMID 25412696
- ATP6AP2 (ATPase H+ transporting accessory protein 2): ExTRI2 (0 up, 3 down); PMID 28450279
- KLF3 (KLF transcription factor 3): ExTRI2; PMID 34101546
- PELI3 (pellino E3 ubiquitin protein ligase family member 3): ExTRI2; PMID 25483963
- CASP3 (caspase 3): ExTRI2 (1 up, 1 down); PMID 23333919, 37842885
- MAPK1 (mitogen-activated protein kinase 1): ExTRI2; PMID 34335894
- NR4A2 (nuclear receptor subfamily 4 group A member 2): ExTRI2; PMID 36410408
- EGLN3 (egl-9 family hypoxia inducible factor 3): ExTRI2 (0 up, 3 down); PMID 23345396
- BBC3 (BCL2 binding component 3): ExTRI2 (0 up, 2 down); PMID 24685133, 27308418
- GJA8 (gap junction protein alpha 8): ExTRI2; PMID 32214786
- PFKFB3 (6-phosphofructo-2-kinase/fructose-2,6-biphosphatase 3): ExTRI2; PMID 31413316
- CDH1 (cadherin 1): ExTRI2; PMID 35676831
- IL1B (interleukin 1 beta): ExTRI2 (3 up, 6 down); PMID 34989311, 19201866, 31500508, 28915571, 24374573, 29929983, 31281713
- MAVS (mitochondrial antiviral signaling protein): ExTRI2; PMID 32746697
- MDM2 (MDM2 proto-oncogene): ExTRI2; PMID 29153842
- CDKN2A (cyclin dependent kinase inhibitor 2A): ExTRI2; PMID 34099041
- IFNA1 (interferon alpha 1): ExTRI2; PMID 29496741
- TNFRSF10B (TNF receptor superfamily member 10b): ExTRI2 (1 up, 1 down); PMID 30718520
- NOS2 (nitric oxide synthase 2): ExTRI2; PMID 20837465
- KCNA5 (potassium voltage-gated channel subfamily A member 5): ExTRI2; PMID 23792273
- KLHL3 (kelch like family member 3): ExTRI2; PMID 26349538
- PARP1 (poly(ADP-ribose) polymerase 1): ExTRI2; PMID 36008391
- CCPG1 (cell cycle progression 1): ExTRI2; PMID 36925093
- PTEN (phosphatase and tensin homolog): ExTRI2; PMID 25088198, 25925890
- WNK4 (WNK lysine deficient protein kinase 4): ExTRI2 (0 up, 3 down); PMID 26349538
- CXCL1 (C-X-C motif chemokine ligand 1): ExTRI2; PMID 31182922
- UBQLN2 (ubiquilin 2): ExTRI2; PMID 32214786
- SLC7A11 (solute carrier family 7 member 11): ExTRI2 (1 up, 2 down); PMID 35216629
- GJA3 (gap junction protein alpha 3): ExTRI2; PMID 32214786
- BNIP3L (BCL2 interacting protein 3 like): ExTRI2 (1 up, 1 down); PMID 36925093, 34861471
- FASLG (Fas ligand): ExTRI2 (0 up, 2 down); PMID 24925527
- FSTL1 (follistatin like 1): ExTRI2 (0 up, 2 down); PMID 36050615
- CRHBP (corticotropin releasing hormone binding protein): ExTRI2 (0 up, 2 down); PMID 35082401
- JUN (Jun proto-oncogene, AP-1 transcription factor subunit): ExTRI2 (0 up, 4 down); PMID 33046662
- TWIST1 (twist family bHLH transcription factor 1): ExTRI2 (0 up, 2 down); PMID 25126736, 37961427, 25496309
- MAPT (microtubule associated protein tau): ExTRI2 (0 up, 2 down); PMID 32071246, 30290707
- RUNX2 (RUNX family transcription factor 2): ExTRI2 (0 up, 5 down); PMID 30008697
- RIGI (RNA sensor RIG-I): ExTRI2 (1 up, 1 down); PMID 32813580, 31068071
- TNS2 (tensin 2): ExTRI2; PMID 25101860
- H2AX (H2A.X variant histone): ExTRI2 (1 up, 1 down); PMID 34958370, 36008391
- DCTN6 (dynactin subunit 6): ExTRI2 (0 up, 2 down); PMID 32349327, 29410485
- IL10 (interleukin 10): ExTRI2; PMID 28915571
- PDCD4 (programmed cell death 4): ExTRI2 (1 up, 1 down); PMID 31952347
- VEGFA (vascular endothelial growth factor A): ExTRI2; PMID 37778248
- NR1H3 (nuclear receptor subfamily 1 group H member 3): ExTRI2; PMID 27215388
- TNFRSF1A (TNF receptor superfamily member 1A): ExTRI2; PMID 8144934
- RBPJ (recombination signal binding protein for immunoglobulin kappa J region): ExTRI2; PMID 30231994
- SPP1 (secreted phosphoprotein 1): ExTRI2; PMID 29634950
- SLC2A4 (solute carrier family 2 member 4): ExTRI2 (1 up, 2 down); PMID 10875261, 36439272
- CFTR (CF transmembrane conductance regulator): ExTRI2; PMID 22874563
- IL4 (interleukin 4): ExTRI2; PMID 28915571
- IL12B (interleukin 12B): ExTRI2 (1 up, 2 down); PMID 19201866, 28915571
- GJA1 (gap junction protein alpha 1): ExTRI2; PMID 35439056
- ULK1 (unc-51 like autophagy activating kinase 1): ExTRI2; PMID 37486954
- BIK (BCL2 interacting killer): ExTRI2; PMID 25002530
- PINK1 (PTEN induced kinase 1): ExTRI2; PMID 28512249
- KLHL2 (kelch like family member 2): ExTRI2; PMID 25556166
- PGR (progesterone receptor): ExTRI2 (0 up, 5 down); PMID 32800344
- BCL2 (BCL2 apoptosis regulator): ExTRI2 (1 up, 1 down); PMID 37842885, 27368125
- CCL5 (C-C motif chemokine ligand 5): ExTRI2; PMID 29078276
- NOD2 (nucleotide binding oligomerization domain containing 2): ExTRI2; PMID 35066577
- SLC40A1 (solute carrier family 40 member 1): ExTRI2; PMID 33404288

Targets with no sign in the literature, given a positive sign by the database's default rules (39):
- GMCL1 (germ cell-less 1, spermatogenesis associated): ExTRI2; PMID 28512249
- MYLK3 (myosin light chain kinase 3): ExTRI2; PMID 11113114
- TXNRD1 (thioredoxin reductase 1): ExTRI2; PMID 35814476
- SEMA4A (semaphorin 4A): ExTRI2; PMID 26303122
- DIO2 (iodothyronine deiodinase 2): ExTRI2; PMID 23257354
- PPARA (peroxisome proliferator activated receptor alpha): ExTRI2; PMID 18374665
- SRXN1 (sulfiredoxin 1): ExTRI2; PMID 35814476, 28512249
- STAT5A (signal transducer and activator of transcription 5A): ExTRI2; PMID 21771882
- DRD2 (dopamine receptor D2): ExTRI2; PMID 18346199
- RHOA (ras homolog family member A): ExTRI2; PMID 24300375
- ATF2 (activating transcription factor 2): ExTRI2; PMID 23257354
- TRIM21 (tripartite motif containing 21): ExTRI2; PMID 26942676
- APOB (apolipoprotein B): ExTRI2; PMID 8419928
- FN1 (fibronectin 1): ExTRI2; PMID 33318468, 34728607
- ATG16L1 (autophagy related 16 like 1): ExTRI2; PMID 37957156
- LTA (lymphotoxin alpha): ExTRI2; PMID 8288897
- HMGA2 (high mobility group AT-hook 2): ExTRI2; PMID 32592217
- CD44 (CD44 molecule (IN blood group)): ExTRI2; PMID 26007235
- KIR2DL4 (killer cell immunoglobulin like receptor, two Ig domains and long cytoplasmic tail 4): ExTRI2; PMID 27554286
- CTTN (cortactin): ExTRI2; PMID 12408982
- HSPA5 (heat shock protein family A (Hsp70) member 5): ExTRI2; PMID 9207027, 29261001
- ICAM4 (intercellular adhesion molecule 4 (Landsteiner-Wiener blood group)): ExTRI2; PMID 26007235
- IKBKG (inhibitor of nuclear factor kappa B kinase regulatory subunit gamma): ExTRI2; PMID 24270048
- CSF3R (colony stimulating factor 3 receptor): ExTRI2; PMID 21628417
- LSP1 (lymphocyte specific protein 1): ExTRI2; PMID 8596017
- ATG9B (autophagy related 9B): ExTRI2; PMID 37957156
- WAPL (WAPL cohesin release factor): ExTRI2; PMID 32573315
- MTOR (mechanistic target of rapamycin kinase): ExTRI2; PMID 30281815
- USP14 (ubiquitin specific peptidase 14): ExTRI2; PMID 29995557
- PPP6C (protein phosphatase 6 catalytic subunit): ExTRI2; PMID 32969571
- CREB1 (cAMP responsive element binding protein 1): ExTRI2; PMID 23257354
- MYD88 (MYD88 innate immune signal transduction adaptor): ExTRI2; PMID 20837465
- STAT6 (signal transducer and activator of transcription 6): ExTRI2; PMID 36685533
- PTGS2 (prostaglandin-endoperoxide synthase 2): ExTRI2; PMID 23257354
- INS (insulin): ExTRI2; PMID 28915571
- CCL16 (C-C motif chemokine ligand 16): ExTRI2; PMID 27702626
- MUC5AC (mucin 5AC, oligomeric mucus/gel-forming): ExTRI2; PMID 30240580
- NRF1 (nuclear respiratory factor 1): ExTRI2; PMID 23257354
- VTRNA1-1 (vault RNA 1-1): ExTRI2; PMID 30773316

Regulator: SQSTM1 (sequestosome 1)
